Pathway figure: The butyrate biosynthetic pathway in genetically engineered E
Paper: Effect of an Oxygen-Tolerant Bifurcating Butyryl Coenzyme A Dehydrogenase/Electron-Transferring Flavoprotein Complex from Clostridium difficile on Butyrate Production in Escherichia coli. El-Hussiny Aboulnaga, et al. J Bacteriol. 2013 Aug;195(16):3704-3713. PMC3754583, F1
Possible Homo sapiens genes, matched automatically to the figure's text: TEAD2, WDTC1, HBD, MFAP1, KIT, CALR3

Caption: (A) The butyrate biosynthetic pathway in genetically engineered E. coli. THIA1, thiolase; HBD, 3-hydroxybutyryl-CoA dehydrogenase; CRT2, crotonase; BCD/etfAB2, butyryl-CoA dehydrogenase complex; PBT, phosphate butyryltransferase; BUK, butyrate kinase; FNR, ferredoxin:NADP+ oxidoreductase; PntB, NAD(P)+ transhydrogenase. (B) The constructed expression plasmid pASG-ButD.wt harboring all eight genes necessary for butyrate production. Ori, ColEl orgin; tetP, Tet promoter; Amp, ampicillin resistance gene.
